MNXR117846: (13S)-vitexifolin A synthase

Reaction: diphosphate (MNXM11) + (13S)-vitexifolin A (MNXM97645) = 9alpha-copalyl diphosphate (MNXM719) + H2O (WATER)
Mass and charge balanced.
EC numbers: 4.2.3; 4.2.3.-

The same reaction in each source database:
- MetaCyc RXN-13000 ((13S)-vitexifolin A synthase): 9alpha-copalyl diphosphate + H2O => 13S-vitexifolin A + diphosphate
- Rhea 40027: 9alpha-copalyl diphosphate + H2O = (13S)-vitexifolin A + diphosphate
- ModelSEED rxn23303 ((13S)-vitexifolin A synthase; RXN-13000.c): H2O + syn-Copalyl diphosphate = PPi + H+ + 13S-vitexifolin A
